A lipid-related gene of Homo sapiens (LIPID MAPS Proteome Database).

Summary: This gene product belongs to the nuclear receptor superfamily, members of which are transcription factors characterized by a ligand-binding domain and a DNA-binding domain. The encoded protein is a transcriptional regulator of the cytochrome P450 gene CYP3A4, binding to the response element of the CYP3A4 promoter as a heterodimer with the 9-cis retinoic acid receptor RXR. It is activated by a range of compounds that induce CYP3A4, including dexamethasone and rifampicin. Several alternatively spliced transcripts encoding different isoforms, some of which use non-AUG (CUG) translation initiation codon, have been described for this gene. Additional transcript variants exist, however, they have not been fully characterized. [provided by RefSeq, Jul 2008]
Function: Nuclear receptor that binds and is activated by variety of endogenous and xenobiotic compounds. Transcription factor that activates the transcription of multiple genes involved in the metabolism and secretion of potentially harmful xenobiotics, drugs and endogenous compounds. Activated by the antibiotic rifampicin and various plant metabolites, such as hyperforin, guggulipid, colupulone, and isoflavones. Response to specific ligands is species-specific. Activated by naturally occurring steroids, such as pregnenolone and progesterone. Binds to a response element in the promoters of the CYP3A4 and ABCB1/MDR1 genes. {ECO
Similarity: Belongs to the nuclear hormone receptor family. NR1 subfamily.
Similarity: Contains 1 nuclear receptor DNA-binding domain.
Subcellular Location: Nucleus {ECO
Subunit: Heterodimer with RXR. Interacts with NCOA1. {ECO
Tissue Specificity: Expressed in liver, colon and small intestine.
Reactome pathways: Nuclear Receptor transcription pathway
GO function: drug binding (IDA); ligand-activated sequence-specific DNA binding RNA polymerase II transcription factor activity (IDA); RNA polymerase II regulatory region sequence-specific DNA binding (IDA); RNA polymerase II transcription regulatory region sequence-specific DNA binding transcription factor activity involved in positive regulation of transcription (IDA); steroid hormone receptor activity (IEA); transcription coactivator activity (TAS); zinc ion binding (IEA)
GO process: drug export (IDA); exogenous drug catabolic process (IDA); gene expression (TAS); intracellular receptor signaling pathway (IDA); negative regulation of transcription, DNA-templated (IDA); positive regulation of transcription, DNA-templated (IDA); positive regulation of transcription from RNA polymerase II promoter (IDA); signal transduction (TAS); steroid metabolic process (TAS); transcription initiation from RNA polymerase II promoter (TAS); xenobiotic metabolic process (IDA); xenobiotic transport (IDA)
GO component: nucleoplasm (TAS)
Domains: Nuclear hormone receptor, ligand-binding; Nuclear hormone receptor, ligand-binding, core; Steroid hormone receptor; Zinc finger, NHR/GATA-type; Zinc finger, nuclear hormone receptor-type

Together, these records describe NR1I2, nuclear receptor subfamily 1, group I, member 2 (Homo sapiens).